Organism: Homo sapiens

Regulation collected from pathway and interaction resources:
Signalling regulators without a cited paper, each activates [this gene product]: ADCYAP1R1, ADORA1, ADORA2A, ADRB1, ADRB2, ADRB3, ARRB2, AVPR2, BFAR, CALCRL, CD44, CRHR1, DRD1, DUSP2, FSHR, GCGR, GHRHR, GLP1R, GNRHR, GPER1, GPR119, GRM1, HRH2, HTR4, LHCGR, LPAR6, MC1R, MC2R, MC3R, NR1H4, OPN4, OPRM1, OXTR, P2RY11, PSMG1, PTGER2, PTGIR, PTH1R, SCTR, SPAG11A, SPAG11B, TSHR [KEGG]
AR (Androgen receptor) regulates transcription of [this gene product] [HTRIdb; PMID 20610535]
Binding partners, no direction known: TRIAP1 [HINT, IntAct; PMID 27499296, 30850607, 33961781]

Intercellular roles and location: intracellular

Target: PRELID3B
Identifier: Q9Y3B1
Protein name: PRELI domain containing protein 3B